Automatic matches of the figure's words to Homo sapiens gene names (unchecked): HES5, HDAC1, MBP
Automatic matches of the figure's words to Mus musculus gene names (unchecked): ac, Hes5, Hdac1, Mbp

Caption: Oligodendrocyte differentiation is regulated through the cAMP/CREB/HDAC1/Hes-5 pathway. Constitutively active H3R inhibits cAMP increase, which would otherwise activate PKA phosphorylation of CREB leading to oligodendrocyte differentiation through HDAC1 and Hes-5. AC, adenyl cyclase; ATP, adenosine triphosphate; cAMP, cyclic adenosine monophosphate, CREB, cAMP response elements; H3R, histamine receptor 3; HDAC, Histone deacetylase. MBP, myelin basic protein; OL, oligodendrocyte; OPC, oligodendrocyte precursor cell; P, phosphate; PKA, protein kinase A.
Paper: Histamine Receptor 3 negatively regulates oligodendrocyte differentiation and remyelination. Yongfeng Chen, et al. PLoS One. 2017;12(12):e0189380. PMC5734789, F8
Pathway figure: Histamine Receptor 3 negatively regulates oligodendrocyte differentiation and remyelination
